MNXR153930: 3-hydroxyacyl-[acyl-carrier-protein] dehydratase (n-C8:0)

Reaction: R-3-Hydroxyoctanoyl-acyl-carrier protein (MNXM1091812) = Trans-Oct-2-enoyl-[acyl-carrier protein] (MNXM728588) + H2O (WATER)
Not balanced or not checked.
Compounds:
- R-3-Hydroxyoctanoyl-acyl-carrier protein (MNXM1091812; biggM:3hocACP)
- Trans-Oct-2-enoyl-[acyl-carrier protein] (MNXM728588; biggM:toct2eACP), C19H33N2O8PS*, charge -1, SMILES [*]OP(=O)([O-])OCC(C)(C)C(O)C(=O)NCCC(=O)NCCSC(=O)C=CCCCCC
- H2O (WATER; mnx:WATER), H2O, charge 0, SMILES [H]O[H]

The same reaction in each source database:
- BiGG 3HAD80_2 (3-hydroxyacyl-[acyl-carrier-protein] dehydratase (n-C8:0)): H2O H2O + Trans-Oct-2-enoyl-[acyl-carrier protein] = R-3-Hydroxyoctanoyl-acyl-carrier protein
